MNXR164161: deoxyribodipyrimidine endonucleosidase

Reaction: 2 an apyrimidinic site in DNA (MNXM728957) + 5-amino-4a-methyl-1,2,3,4,4a,4b,7,8,8a,8b-decahydro-1,3,6,8-tetraazabiphenylene-2,4,7-trione (MNXM818662) = a dimer of non-adjacent 2'-deoxycytidine and thymidine in DNA (MNXM743871) + 2 H2O (WATER)
Mass and charge balanced.
EC numbers: 3.2.2.17 (deoxyribodipyrimidine endonucleosidase)

The same reaction in each source database:
- MetaCyc RXN-19027: a dimer of non-adjacent 2'-deoxycytidine and thymidine in DNA + 2 H2O => 5-amino-4a-methyl-1,2,3,4,4a,4b,7,8,8a,8b-decahydro-1,3,6,8-tetraazabiphenylene-2,4,7-trione + 2 an apyrimidinic site in DNA
